Organism: Synechococcus sp. (strain RCC307)

Sub-pathway: riboflavin from 2-hydroxy-3-oxobutyl phosphate and 5-amino-6-(D-ribitylamino)uracil
Step 1 of 2: 6,7-dimethyl-8-ribityllumazine synthase, gene ribH (SynRCC307_0080), UniProt A5GQ24, EC 2.5.1.78
  (2S)-2-hydroxy-3-oxobutyl phosphate + 5-amino-6-(D-ribitylamino)uracil = 6,7-dimethyl-8-(1-D-ribityl)lumazine + phosphate + 2 H2O + H(+) [RHEA:26152]
  Function: Catalyzes the formation of 6,7-dimethyl-8-ribityllumazine by condensation of 5-amino-6-(D-ribitylamino)uracil with 3,4-dihydroxy-2-butanone 4-phosphate. This is the penultimate step in the biosynthesis of riboflavin.
  Evidence for the pathway: by sequence model

Pathway: riboflavin biosynthesis (cofactor biosynthesis) in Synechococcus sp. (strain RCC307).
